# Sofinicline benzenesulfonate (USAN)
KEGG drug D09383

[Properties]
Formula: C10H11Cl2N3. C6H6O3S
Exact mass: 401.0368
Mol weight: 402.29

[Efficacy]
Dementia therapeutic agent, Nicotinic acetylcholine receptor agonist

[Targets]
CHRNA4/CHRNB2

[Pathways of the targets]
Neuroactive ligand-receptor interaction (hsa04080)
Cholinergic synapse (hsa04725)

[Class]
Neuropsychiatric agent
DG01571  Nicotinic cholinergic receptor partial agonist

[Classification]
Drug groups > Neuropsychiatric agent > DG01571  Nicotinic cholinergic receptor partial agonist > DG01286  Sofinicline
Target-based classification of drugs > Ion channels > Ligand-gated ion channels > Acetylcholine (nicotinic) > CHRNA4/CHRNB2

[Comment]
Diabetic neuropathic pain, attention deficit/hyperactivity disorder (ADHD), dementia of Alzheimer's type (AD)
Chemical structure group: DG01286

[Cross-references]
CAS: 876170-44-4
PubChem: 96026063
LigandBox: D09383
